Relations of Homo sapiens TREX2 in Comparative Toxicogenomics Database, through Pathway Commons

TREX2 is affected by (+)-catechin [PMID 24763279]; Arsenic [PMID 32525701]; N(alpha)-methyl-L-tryptophan [PMID 31054353]; Resveratrol [PMID 23557933]; aristolochic acid A [PMID 33212167]; benzo[a]pyrene [PMID 27901495, 32234424]; chromium(6+) [PMID 30690063]; cobalt dichloride [PMID 19376846]; valproic acid [PMID 29154799].